EC 3.5.1.1: asparaginase (BRENDA) (part 10 of 10)
Reaction: L-asparagine + H2O = L-aspartate + NH3

Protein in Pseudomonas chlororaphis subsp. aurantiaca 548: studied in [Lebedeva 1995]
Natural substrates and products in Pseudomonas chlororaphis subsp. aurantiaca 548: L-Asn + H2O -> L-Asp + NH3 [Lebedeva 1995]; L-Gln + H2O -> L-Glu + NH3 [Lebedeva 1995]

Protein in Enterobacter cloacae: studied in [Verma 2007]
Localisation in Enterobacter cloacae: intracellular [Verma 2007]
Source tissue in Enterobacter cloacae: culture condition (high L-asparaginase activity is found in cells cultured on L-fructose, D-galactose, sucrose or maltose, and in cells cultured on L-asparagine as the sole nitrogen source) [Verma 2007]

Protein in Niallia circulans: MTCC 8574 [Hymavathi 2009]
Names used in Niallia circulans: asparagine amidohydrolase [Hymavathi 2009]; L-asparaginase [Hymavathi 2009]

Protein in Yersinia pseudotuberculosis IP32953: ansB (Q66CJ2) (gene ansB) [Sidoruk 2011, Pokrovskaya 2012]
Natural substrates and products in Yersinia pseudotuberculosis IP32953: L-asparagine + H2O -> L-aspartate + NH3 [Sidoruk 2011, Pokrovskaya 2012]
Substrates and products in Yersinia pseudotuberculosis IP32953: L-glutamine + H2O -> L-glutamate + NH3 (YpA L-glutaminase activity is relatively low and more than 15 times less than specific activity towards L-Asn) [Pokrovskaya 2012]

Protein in Nocardiopsis alba NIOT-VKMA08: ansA (W0KM71) [Meena 2015]
Natural substrates and products in Nocardiopsis alba NIOT-VKMA08: L-asparagine + H2O -> L-aspartate + NH3 (highly specific substrate) [Meena 2015]
Substrates and products in Nocardiopsis alba NIOT-VKMA08: no activity with L-glutamine, L-aspartic acid, L-glutamic acid, thiourea, L-histidine, glutathione, L-arginine, and glycine [Meena 2015]

Protein in Bacillus subtilis B11-06: studied in [Jia 2013]
Natural substrates and products in Bacillus subtilis B11-06: L-asparagine + H2O -> L-aspartate + NH3 [Jia 2013]
Substrates and products in Bacillus subtilis B11-06: the recombinant enzyme shows low affinity to L-glutamine [Jia 2013]

Protein in Staphylococcus sp. OJ82: J9H7D1 [Han 2014]
Natural substrates and products in Staphylococcus sp. OJ82: L-asparagine + H2O -> L-aspartate + NH3 (100% activity) [Han 2014]
Substrates and products in Staphylococcus sp. OJ82: L-glutamine + H2O -> ? (58.2% activity compared to L-asparagine) [Han 2014]

Protein in Aspergillus niger LBA 02: studied in [Dias 2019]
Substrates and products in Aspergillus niger LBA 02: L-asparagine + H2O -> L-aspartate + NH3 [Dias 2019]; L-glutamine is a poor substrate [Dias 2019]

Protein in Aspergillus oryzae CCTZ 3940: studied in [Dias 2019]
Substrates and products in Aspergillus oryzae CCTZ 3940: L-asparagine + H2O -> L-aspartate + NH3 [Dias 2019]; no substrate: L-glutamine [Dias 2019]

Protein in Synechococcus elongatus PCC 6803: studied in [Kebeish 2016]
Substrates and products in Synechococcus elongatus PCC 6803: L-asparagine + H2O -> L-aspartate + NH3 [Kebeish 2016]; less than 0.5% of the activity with L-asparagine: L-glutamine, D-asparagine, D-glutamine [Kebeish 2016]

Protein in Helicobacter pylori ATCC 43504: A0A2X5A091 [Maggi 2015b]
Substrates and products in Helicobacter pylori ATCC 43504: L-asparagine + H2O -> L-aspartate + NH3 [Maggi 2015b]; L-glutamine + H2O -> L-glutamate + NH3 (reaction of EC 3.5.1.2) [Maggi 2015b]

Protein in Saccharomyces cerevisiae BY4741: studied in [Costa 2016]
Substrates and products in Saccharomyces cerevisiae BY4741: L-asparagine + H2O -> L-aspartate + NH3 [Costa 2016]; very poor substrate: L-glutamine [Costa 2016]

Protein in Wolinella succinogenes DSM 1740: ansA (P50286) [Nguyen 2017]
Substrates and products in Wolinella succinogenes DSM 1740: L-asparagine + H2O -> L-aspartate + NH3 [Nguyen 2017]; L-glutamine + H2O -> L-glutamate + NH3 (reaction of EC 3.5.1.2) [Nguyen 2017]

Protein in Azotobacter agilis / Brucella abortus / Clostridium cadaveris / Geobacillus stearothermophilus / Lablab purpureus / Mycobacterium avium / Mycobacterium tuberculosis / Mycobacterium tuberculosis variant bovis / Mycolicibacterium smegmatis / Neurospora crassa / Rattus norvegicus / Salmonella typhosa / [Pseudomonas] boreopolis: studied in [Wriston 1973]
Substrates and products in Azotobacter agilis / Brucella abortus / Clostridium cadaveris / Geobacillus stearothermophilus / Lablab purpureus / Mycobacterium avium / Mycobacterium tuberculosis / Mycobacterium tuberculosis variant bovis / Mycolicibacterium smegmatis / Neurospora crassa / Rattus norvegicus / Salmonella typhosa / [Pseudomonas] boreopolis: L-Asn + H2O -> L-Asp + NH3 [Wriston 1973]

Protein in Platyrrhini: new world [Wriston 1973]
Substrates and products in Platyrrhini: L-Asn + H2O -> L-Asp + NH3 [Wriston 1973]

Protein in Pseudomonas sp. GG13: GG13 [Wriston 1973]
Substrates and products in Pseudomonas sp. GG13: L-Asn + H2O -> L-Asp + NH3 [Wriston 1973]

Protein in Pseudomonas sp. P-210: P-210 [Wriston 1973]
Substrates and products in Pseudomonas sp. P-210: L-Asn + H2O -> L-Asp + NH3 [Wriston 1973]

Protein in Erwinia aroidea NRRL B-138: NRRL B-138 [Liu 1972]
Substrates and products in Erwinia aroidea NRRL B-138: L-Asn + H2O -> L-Asp + NH3 [Liu 1972]

Protein in Sphagnum cuspidatum / Sphagnum fimbriatum / Sphagnum imbricatum / Sphagnum magellanicum / Sphagnum papillosum / Sphagnum russowii / Sphagnum squarrosum / Sphagnum subnitens / Sphagnum subsecundum: studied in [Heeschen 1996]
Substrates and products in Sphagnum cuspidatum / Sphagnum fimbriatum / Sphagnum imbricatum / Sphagnum magellanicum / Sphagnum papillosum / Sphagnum russowii / Sphagnum squarrosum / Sphagnum subnitens / Sphagnum subsecundum: L-Asn + H2O -> L-Asp + NH3 [Heeschen 1996]

Protein in Pseudomonas sp. 7A: 7A [Zhang 1995]
Substrates and products in Pseudomonas sp. 7A: L-Asn + H2O -> L-Asp + NH3 [Zhang 1995]

Protein in Escherichia coli HAP: highest yield in aerobically grown cells in corn steep medium, addition of L-glutamic acid, L-methionine, and lactic acid enhances enzyme production, addition of glucose or sodium depresses enzyme production [Roberts 1968]
Natural substrates and products in Escherichia coli HAP: L-Asn + H2O -> L-Asp + NH3 [Roberts 1968]

Protein in Pectobacterium carotovorum NCYC 1526: studied in [Kotzia 2005, Pourhossein 2014]
Natural substrates and products in Pectobacterium carotovorum NCYC 1526: L-asparagine + H2O -> L-aspartate + NH3 [Kotzia 2005, Pourhossein 2014]

Protein in Aspergillus tamarii: studied in [Verma 2007]
Source tissue in Aspergillus tamarii: highest L-asparaginase production in 2% proline medium, the lowest L-asparaginase production levels is found in the presence of glutamine and urea as nitrogen sources [Verma 2007]

Protein in Nocardia asteroides: studied in [Verma 2007]
Source tissue in Nocardia asteroides: culture condition (sabourand dextrose broth yields maximum growth and maximum L-asparaginase production) [Verma 2007]

Organism in unnamed organism: uncultured actinomycete [Sahu 2007a]; out of the 40 strains isolated, six strains (LA-2, LA-8, LA-15, LA-20, LA29 and LA-35) show significant activity [Sahu 2007a]

Protein in Actinomyces sp. / Actinomyces sp. LA-29: isolated from gut contents of Mugil cephalus [Sahu 2007b]
Natural substrates and products in Actinomyces sp. / Actinomyces sp. LA-29: the enzyme shows anti-leukemic activity [Sahu 2007b]

Protein in Escherichia coli K-12: studied in [Neelam 2007]
Cloning in Escherichia coli K-12: expression in Escherichia coli GJ1158. The enzyme is produced intracellularly. There is a marked improvement in the activity of L-asparaginase, obtained from recombinant cells, which is 5fold higher than the native enzyme [Neelam 2007]

Protein in Pectobacterium carotovorum MTCC 1428: studied in [Kumar 2009, Kumar 2011b]
Substrates and products in Pectobacterium carotovorum MTCC 1428: L-asparagine + H2O -> L-aspartic acid + NH3 (specificity: free from L-glutaminase activity) [Kumar 2009]

Protein in Serratia marcescens MTCC 97 / Serratia marcescens NCIM 2919: studied in [Kumar 2010]
Substrates and products in Serratia marcescens MTCC 97 / Serratia marcescens NCIM 2919: L-asparagine + H2O -> L-aspartate + NH3 [Kumar 2010]

Protein in Mus musculus: studied in [Bunpo 2010]
Function in Mus musculus: physiological function (amino acid starvation by asparaginase enhances phosphorylation of eukaryotic initiation factor 2, eIF2 by general control nonderepressible 2 kinase GCN2, leading to reduced global mRNA translation rates. GCN2+/+ and GCN2-/-2 mice are injected once daily with asparaginase or saline for up to 7 d. In both thymus and spleen, activation of amino acid stress response genes to asparaginase, such as asparagine synthetase and CAAT enhancer binding protein homologous protein, requires GCN2. Asparaginase reduces food intake and body weight in both genotypes, but spleen and thymus wet weights and total cell numbers in thymus, spleen, bone marrow, and mesenteric lymph nodes are less in GCN2-/- mice treated with asparaginase. In the thymus, GCN2-/- mice treated with asparaginase demonstrate enhanced apoptosis and fewer cells in all subpopulations examined compared with GCN2+/+ mice treated with asparaginase. In the spleen, GCN2 deletion magnifies asparaginase-induced reductions in CD4+ T cells, CD8+ T cells, CD19+ B cells, and CD11b+ leukocytes) [Bunpo 2010]

Protein in Nocardia levis MK-VL_113: isolated from laterite soils of Guntur region, India [Kavitha 2012]
Natural substrates and products in Nocardia levis MK-VL_113: L-asparagine + H2O -> L-aspartate + NH3 [Kavitha 2012]

Protein in Dickeya chrysanthemi NCPPB 1066: studied in [Gervais 2014]
Substrates and products in Dickeya chrysanthemi NCPPB 1066: L-asparagine + H2O -> L-aspartate + NH3 [Gervais 2014]

Protein in Aspergillus fumigatus WL002: studied in [Dutta 2015]
Substrates and products in Aspergillus fumigatus WL002: L-asparagine + H2O -> L-aspartate + NH3 [Dutta 2015]

Protein in Bacillus subtilis AVP 14: studied in [Rudrapati 2015]
Substrates and products in Bacillus subtilis AVP 14: L-asparagine + H2O -> L-aspartate + NH3 [Rudrapati 2015]

Protein in Priestia megaterium H-1: studied in [Lu 2019]
Substrates and products in Priestia megaterium H-1: L-asparagine + H2O -> L-aspartate + NH3 [Lu 2019]

Protein in Priestia megaterium MG1: studied in [Pal Roy 2019]
Substrates and products in Priestia megaterium MG1: L-asparagine + H2O -> L-aspartate + NH3 [Pal Roy 2019]

Protein in Pseudomonas aeruginosa DSM 101801: A0A0U3U5E8 [El-Sharkawy 2016]
Substrates and products in Pseudomonas aeruginosa DSM 101801: L-asparagine + H2O -> L-aspartate + NH3 [El-Sharkawy 2016]

Protein in Bacillus sp. (in: Bacteria) PG03 / Bacillus sp. (in: Bacteria) PG04: studied in [Rahimzadeh 2016]
Substrates and products in Bacillus sp. (in: Bacteria) PG03 / Bacillus sp. (in: Bacteria) PG04: L-asparagine + H2O -> L-aspartate + NH3 [Rahimzadeh 2016]

Protein in Actinomycetales bacterium BkSoiiA: partial [Dash 2016]
Substrates and products in Actinomycetales bacterium BkSoiiA: L-asparagine + H2O -> L-aspartate + NH3 [Dash 2016]

Protein in Bacillus subtilis 168: studied in [Feng 2018]
Substrates and products in Bacillus subtilis 168: L-asparagine + H2O -> L-aspartate + NH3 [Feng 2018]

Protein in Pseudomonas fluorescens MTCC 8127: studied in [Sindhu 2018]
Substrates and products in Pseudomonas fluorescens MTCC 8127: L-asparagine + H2O -> L-aspartate + NH3 [Sindhu 2018]

Protein in Streptomyces fradiae NEAE-82: studied in [El-Naggar 2016]
Substrates and products in Streptomyces fradiae NEAE-82: L-asparagine + H2O -> L-aspartate + NH3 [El-Naggar 2016]

Protein in Pyrococcus yayanosii CH1 / Streptomyces thermoluteus subsp. fuscus NBRC 14270: studied in [Dumina 2023]
Natural substrates and products in Pyrococcus yayanosii CH1 / Streptomyces thermoluteus subsp. fuscus NBRC 14270: L-asparagine + H2O -> L-aspartate + NH3 [Dumina 2023]

Protein in Pseudomonas aeruginosa NRRL B771: studied in [Geckil 2006]

Protein in Aliivibrio fischeri / Photobacterium leiognathi / Photobacterium phosphoreum / Pseudomonas putida / Vibrio harveyi: studied in [Verma 2007]

Protein in Erwinia aroidea NRR LB-138: NRR LB-138 [Verma 2007]

Protein in Staphylococcus sp. 6A: studied in [Prakasham 2007]

Protein in Serratia marcescens SK-07: studied in [Agarwal 2011]

Protein in Streptomyces thermoluteus NBRC 14270: subsp. fuscus [Hatanaka 2011]

Protein in Pseudomonas aeruginosa SN004: studied in [Badoei-Dalfard 2015]

References:
[Wriston 1973] Wriston, J.C.; Yellin, T.O. L-Asparaginase: a review (1973), Adv. Enzymol. Relat. Areas Mol. Biol., 39, 185-248.
[Liu 1972] Liu, F.S.; Zajic, J.E. Purification and properties of L-asparaginase of Erwinia aroideae (1972), Can. J. Microbiol., 18, 1953-1957.
[Heeschen 1996] Heeschen, V.; Matlok, J.; Schrader, S.; Rudolph, H. Asparagine catabolism in bryophytes: purification and characterization of two L-asparaginase isoforms from Sphagnum fallax (1996), Physiol. Plant., 97, 402-410.
[Zhang 1995] Zhang, N.; Clarke, F.; di Trapani, G.; Keough, D.; Beacham, I. Guinea pig serum L-asparaginase: purification, and immunological relationship to liver L-asparaginase and serum L-asparaginases in other mammals (1995), Comp. Biochem. Physiol. B, 112, 607-612.
[Roberts 1968] Roberts, J.; Burson, G.; Hill, J.M. New procedures for purification of L-asparaginase with high yield from Escherichia coli (1968), J. Bacteriol., 95, 2117-2123.
[Lebedeva 1995] Lebedeva, Z.I.; Berezov, T.T. Molecular and catalytic properties of bacterial glutamin-(asparagin-)ase (1995), Vestn. Ross. Akad. Med. Nauk, 2, 57-61.
[Geckil 2006] Geckil, H.; Gencer, S.; Ates, B.; Ozer, U.; Uckun, M.; Yilmaz, I. Effect of Vitreoscilla hemoglobin on production of a chemotherapeutic enzyme, L-asparaginase, by Pseudomonas aeruginosa (2006), Biotechnol. J., 1, 203-208.
[Kotzia 2005] Kotzia, G.A.; Labrou, N.E. Cloning, expression and characterisation of Erwinia carotovora L-asparaginase (2005), J. Biotechnol., 119, 309-323.
[Verma 2007] Verma, N.; Kumar, K.; Kaur, G.; Anand, S. L-asparaginase: a promising chemotherapeutic agent (2007), Crit. Rev. Biotechnol., 27, 45-62.
[Prakasham 2007] Prakasham, R.S.; Rao, C.h.S.; Rao, R.S.; Lakshmi, G.S.; Sarma, P.N. L-asparaginase production by isolated Staphylococcus sp. - 6A: design of experiment considering interaction effect for process parameter optimization (2007), J. Appl. Microbiol., 102, 1382-1391.
[Sahu 2007a] Sahu, M.K.; Sivakumar, K.; Poorani, E.; Thangaradjou, T.; Kannan, L. Studies on L-asparaginase enzyme of actinomycetes isolated from estuarine fishes (2007), J. Environ. Biol., 28, 465-474.
[Sahu 2007b] Sahu, M.K.; Poorani, E.; Sivakumar, K.; Thangaradjou, T.; Kannan, L. Partial purification and anti-leukemic activity of L-asparaginase enzyme of the actinomycete strain LA-29 isolated from the estuarine fish, Mugil cephalus (Linn.) (2007), J. Environ. Biol., 28, 645-650.
[Neelam 2007] Neelam, V.; Kuldeep, K.; Gurnoor, K.; Sneh, A. Enhanced activity of L-asparaginase produced by genetically engineered recombinant E.coli cells (2007), Res. J. Biotechnol., 2, 60-63.
[Hymavathi 2009] Hymavathi, M.; Sathish, T.; Rao, C.S.; Prakasham, R.S. Enhancement of L-asparaginase production by isolated Bacillus circulans (MTCC 8574) using response surface methodology (2009), Appl. Biochem. Biotechnol., 159, 191-198.
[Kumar 2009] Kumar, S.; Pakshirajan, K.; Venkata Dasu, V. Development of medium for enhanced production of glutaminase-free L-asparaginase from Pectobacterium carotovorum MTCC 1428 (2009), Appl. Microbiol. Biotechnol., 84, 477-486.
[Kumar 2010] Kumar, S.; Dasu, V.; Pakshirajan, K. Localization and production of novel L-asparaginase from Pectobacterium carotovorum MTCC 1428 (2010), Process Biochem., 45, 223-229.
[Bunpo 2010] Bunpo, P.; Cundiff, J.K.; Reinert, R.B.; Wek, R.C.; Aldrich, C.J.; Anthony, T.G. The eIF2 kinase GCN2 is essential for the murine immune system to adapt to amino acid deprivation by asparaginase (2010), J. Nutr., 140, 2020-2027.
[Agarwal 2011] Agarwal, A.; Kumar, S.; Veeranki, V.D. Effect of chemical and physical parameters on the production of L-asparaginase from a newly isolated Serratia marcescens SK-07 (2011), Lett. Appl. Microbiol., 52, 307-313.
[Hatanaka 2011] Hatanaka, T.; Usuki, H.; Arima, J.; Uesugi, Y.; Yamamoto, Y.; Kumagai, Y.; Yamasato, A.; Mukaihara, T. Extracellular production and characterization of two Streptomyces L-asparaginases (2011), Appl. Biochem. Biotechnol., 163, 836-844.
[Sidoruk 2011] Sidoruk, K.; Pokrovsky, V.; Borisova, A.; Omeljanuk, N.; Aleksandrova, S.; Pokrovskaya, M.; Gladilina, J.; Bogush, V.; Sokolov, N. Creation of a producent, optimization of expression, and purifi cation of recombinant Yersinia Pseudotuberculosis L-asparaginase (2011), Bull. Exp. Biol. Med., 152, 219-223.
[Kumar 2011b] Kumar, S.; Dasu, V.V.; Pakshirajan, K. Studies on pH and thermal stability of novel purified L-asparaginase from Pectobacterium carotojorum MTCC 1428 (2011), Microbiology, 80, 355-362.
[Pokrovskaya 2012] Pokrovskaya, M.V.; Aleksandrova, S.S.; Pokrovsky, V.S.; Omeljanjuk, N.M.; Borisova, A.A.; Anisimova, N.Y.; Sokolov, N.N. Cloning, expression and characterization of the recombinant Yersinia pseudotuberculosis L-asparaginase (2012), Protein Expr. Purif., 82, 150-154.
[Kavitha 2012] Kavitha, A.; Vijayalakshmi, M. A study on L-asparaginase of Nocardia levis MK-VL_113 (2012), ScientificWorldJournal, 2012, 160434.
[Gervais 2014] Gervais, D.; Foote, N. Recombinant deamidated mutants of Erwinia chrysanthemi L-asparaginase have similar or increased activity compared to wild-type enzyme (2014), Mol. Biotechnol., 56, 865-877.
[Pourhossein 2014] Pourhossein, M.; Korbekandi, H. Cloning, expression, purification and characterisation of Erwinia carotovora L-asparaginase in Escherichia coli (2014), Adv. Biomed. Res., 3, 82.
[Meena 2015] Meena, B.; Anburajan, L.; Dheenan, P.S.; Begum, M.; Vinithkumar, N.V.; Dharani, G.; Kirubagaran, R. Novel glutaminase free L-asparaginase from Nocardiopsis alba NIOT-VKMA08: production, optimization, functional and molecular characterization (2015), Bioprocess Biosyst. Eng., 38, 373-388.
[Jia 2013] Jia, M.; Xu, M.; He, B.; Rao, Z. Cloning, expression, and characterization of L-asparaginase from a newly isolated Bacillus subtilis B11-06 (2013), J. Agric. Food Chem., 61, 9428-9434.
[Han 2014] Han, S.; Jung, J.; Park, W. Biochemical characterization of L-asparaginase in NaCl-tolerant Staphylococcus sp. OJ82 isolated from fermented seafood (2014), J. Microbiol. Biotechnol., 24, 1096-1104.
[Dias 2019] Dias, F.F.G.; Santos Aguilar, J.G.D.; Sato, H.H. L-Asparaginase from Aspergillus spp. production based on kinetics, thermal stability and biochemical characterization (2019), 3 Biotech, 9, 289 .
[Dutta 2015] Dutta, S.; Ghosh, S.; Pramanik, S. L-asparaginase and L-glutaminase from Aspergillus fumigatus WL002 Production and some physicochemical properties (2015), Appl. Biochem. Microbiol., 51, 425-431 .
[Badoei-Dalfard 2015] Badoei-Dalfard, A. Purification and characterization of L-asparaginase from Pseudomonas aeruginosa strain SN004 Production optimization by statistical methods (2015), Biocatal. Agricult. Biotechnol., 4, 388-397 .
[Kebeish 2016] Kebeish, R.; El-Sayed, A.; Fahmy, H.; Abdel-Ghany, A. Molecular cloning, biochemical characterization, and antitumor properties of a novel L-asparaginase from Synechococcus elongatus PCC6803 (2016), Biochemistry (Moscow), 81, 1173-1181 .
[Rudrapati 2015] Rudrapati, P.; Audipudi, A. Characterization and bioprocessing of oncolytic enzyme - L-asparaginase isolated from marine Bacillus AVP 14 (2015), Int. J. Pharm. Sci. Rev. Res., 30, 195-201 .
[Lu 2019] Lu, X.; Chen, J.; Jiao, L.; Zhong, L.; Lu, Z.; Zhang, C.; Lu, F. Improvement of the activity of L-asparaginase I improvement of the catalytic activity of L-asparaginase I from Bacillus megaterium H-1 by in vitro directed evolution (2019), J. Biosci. Bioeng., 128, 683-689 .
[Pal Roy 2019] Pal Roy, M.; Das, V.; Patra, A. Isolation, purification and characterization of an extracellular L-asparaginase produced by a newly isolated Bacillus megaterium strain MG1 from the water bodies of Moraghat forest, Jalpaiguri, India (2019), J. Gen. Appl. Microbiol., 65, 137-144 .
[El-Sharkawy 2016] El-Sharkawy, A.; Farag, A.; Embaby, A.; Saeed, H.; El-Shenawy, M. Cloning, expression and characterization of aeruginosa EGYII L-asparaginase from Pseudomonas aeruginosa strain EGYII DSM 101801 in E.coli BL21(DE3) pLysS (2016), J. Mol. Catal. B, 132, 16-23 .
[Rahimzadeh 2016] Rahimzadeh, M.; Poodat, M.; Javadpour, S.; Qeshmi, F.; Shamsipour, F. Purification, characterization and comparison between two new L-asparaginases from Bacillus PG03 and Bacillus PG04 (2016), Open Biochem. J., 10, 35-45 .
[Maggi 2015b] Maggi, M.; Chiarelli, L.R.; Valentini, G.; Scotti, C. Engineering of Helicobacter pylori L-asparaginase characterization of two functionally distinct groups of mutants (2015), PLoS ONE, 10, e0117025 .
[Dash 2016] Dash, C.; Mohapatra, S.; Maiti, P. Optimization, purification, and characterization of L-asparaginase from Actinomycetales bacterium BkSoiiA (2016), Prep. Biochem. Biotechnol., 46, 1-7 .
[Feng 2018] Feng, Y.; Liu, S.; Jiao, Y.; Wang, Y.; Wang, M.; Du, G.; Chen, J. Improvement of L-asparaginase thermal stability by regulating enzyme kinetic and thermodynamic states (2018), Process Biochem., 71, 45-52 .
[Sindhu 2018] Sindhu, R.; Manonmani, H.K. Expression and characterization of recombinant L-asparaginase from Pseudomonas fluorescens (2018), Protein Expr. Purif., 143, 83-91 .
[El-Naggar 2016] El-Naggar, N.E.; Deraz, S.F.; Soliman, H.M.; El-Deeb, N.M.; El-Ewasy, S.M. Purification, characterization, cytotoxicity and anticancer activities of L-asparaginase, anti-colon cancer protein, from the newly isolated alkaliphilic Streptomyces fradiae NEAE-82 (2016), Sci. Rep., 6, 32926 .
[Costa 2016] Costa, I.M.; Schultz, L.; de Araujo Bianchi Pedra, B.; Leite, M.S.; Farsky, S.H.; de Oliveira, M.A.; Pessoa, A.; Monteiro, G. Recombinant L-asparaginase 1 from Saccharomyces cerevisiae an allosteric enzyme with antineoplastic activity (2016), Sci. Rep., 6, 36239 .
[Nguyen 2017] Nguyen, H.A.; Durden, D.L.; Lavie, A. The differential ability of asparagine and glutamine in promoting the closed/active enzyme conformation rationalizes the Wolinella succinogenes L-asparaginase substrate specificity (2017), Sci. Rep., 7, 41643 .
[Dumina 2023] Dumina, M.; Zhgun, A. Thermo-L-asparaginases from the role in the viability of thermophiles and hyperthermophiles at high temperatures to a molecular understanding of their thermoactivity and thermostability (2023), Int. J. Mol. Sci., 24, 2674.